Organism: Homo sapiens

Receptors in cell-cell communication lists:
1. CCKBR (Gastrin/cholecystokinin type B receptor): listed by Cellinker (via LIANA)

Ligand: CCR4
Protein name: C-C chemokine receptor type 4